L-histidine degradation into L-glutamate in Cereibacter sphaeroides (strain ATCC 17023 / DSM 158 / JCM 6121 / CCUG 31486 / LMG 2827 / NBRC 12203 / NCIMB 8253 / ATH 2.4.1.) (Rhodobacter sphaeroides)

Class: Amino-acid degradation

Sub-pathway: N-formimidoyl-L-glutamate from L-histidine
Step 1 of 3: Histidine ammonia-lyase, gene hutH (RHOS4_15270), UniProt Q3J289, EC 4.3.1.3
  L-histidine = trans-urocanate + NH4(+) [RHEA:21232]
  Location: Cytoplasm
  Evidence for the pathway: by sequence model
Step 3 of 3: Imidazolonepropionase, gene hutI (RHOS4_15260), UniProt Q3J290, EC 3.5.2.7
  4-imidazolone-5-propanoate + H2O = N-formimidoyl-L-glutamate [RHEA:23660]
  Cofactors: Zn(2+), Fe(3+)
  Location: Cytoplasm
  Function: Catalyzes the hydrolytic cleavage of the carbon-nitrogen bond in imidazolone-5-propanoate to yield N-formimidoyl-L-glutamate. It is the third step in the universal histidine degradation pathway.
  Evidence for the pathway: by sequence model
